MNXR167208: reaction in the MetaNetX namespace

Reaction: malonyl-CoA (MNXM1106093) + (11Z,14Z,17Z,20Z,23Z)-hexacosapentaenoyl-CoA (MNXM145936) + H(+) (MNXM1) = CO2 (MNXM13) + 3-oxo-(13Z,16Z,19Z,22Z,25Z)-octacosapentaenoyl-CoA (MNXM146089) + CoA (MNXM727276)
Mass and charge balanced.
Compounds:
- malonyl-CoA (MNXM1106093; chebi:57384), C24H33N7O19P3S, charge -5, SMILES CC(C)(COP(=O)([O-])OP(=O)([O-])OC[C@H]1O[C@@H](N2C=NC3=C2N=CN=C3N)[C@H](O)[C@@H]1OP(=O)([O-])[O-])[C@@H](O)C(=O)NCCC(=O)NCCSC(=O)CC(=O)[O-]
- (11Z,14Z,17Z,20Z,23Z)-hexacosapentaenoyl-CoA (MNXM145936; chebi:74229), C47H72N7O17P3S, charge -4, SMILES CC/C=C\C/C=C\C/C=C\C/C=C\C/C=C\CCCCCCCCCC(=O)SCCNC(=O)CCNC(=O)[C@H](O)C(C)(C)COP(=O)([O-])OP(=O)([O-])OC[C@H]1O[C@@H](N2C=NC3=C2N=CN=C3N)[C@H](O)[C@@H]1OP(=O)([O-])[O-]
- H(+) (MNXM1; mnx:PROTON), H, charge 1, SMILES [H+]
- CO2 (MNXM13; chebi:16526), CO2, charge 0, SMILES O=C=O
- 3-oxo-(13Z,16Z,19Z,22Z,25Z)-octacosapentaenoyl-CoA (MNXM146089; chebi:74230), C49H74N7O18P3S, charge -4, SMILES CC/C=C\C/C=C\C/C=C\C/C=C\C/C=C\CCCCCCCCCC(=O)CC(=O)SCCNC(=O)CCNC(=O)[C@H](O)C(C)(C)COP(=O)([O-])OP(=O)([O-])OC[C@H]1O[C@@H](N2C=NC3=C2N=CN=C3N)[C@H](O)[C@@H]1OP(=O)([O-])[O-]
- CoA (MNXM727276; chebi:57287), C21H32N7O16P3S, charge -4, SMILES CC(C)(COP(=O)([O-])OP(=O)([O-])OC[C@H]1O[C@@H](N2C=NC3=C2N=CN=C3N)[C@H](O)[C@@H]1OP(=O)([O-])[O-])[C@@H](O)C(=O)NCCC(=O)NCCS

The same reaction in each source database:
- Rhea 36819: (11Z,14Z,17Z,20Z,23Z)-hexacosapentaenoyl-CoA + malonyl-CoA + H(+) = 3-oxo-(13Z,16Z,19Z,22Z,25Z)-octacosapentaenoyl-CoA + CO2 + CoA
